peptidase 1 (mite)
EC 3.4.22.65
Class: Hydrolases > Acting on peptide bonds (peptidases) > Cysteine endopeptidases
Also called: allergen Der f 1; allergen Der p 1; antigen Der p 1; antigen Eur m 1; antigen Pso o 1; major mite fecal allergen Der p 1; Der p 1; Der f 1; Eur m 1; endopeptidase 1 (mite)

## Reaction
- Broad endopeptidase specificity

## Comment
- This enzyme, derived from the house dust mite, is a major component of the allergic immune response [2]. The substrate specificity of this enzyme is not altogether clear. It cleaves the low-affinity IgE receptor CD23 at Glu298!Ser299 and Ser155!Ser156 [1]. It also cleaves the pulmonary structural proteins occludin and claudin at Leu!Leu, Asp!Leu and at Gly!Thr bonds [1,2]. It can also cleave the alpha subunit of the interleukin-2 (IL-2) receptor (CD25) [4]. Using a positional scanning combinatorial library, it was found that the major substrate-specificity determinant is for Ala in the P2 position [3]. The enzyme shows only a slight preference for basic amino acids in the P1 and P3 positions and a preference for aliphatic amino acids such as Ile, Pro, Val, Leu and norleucine in the P4 position [3]. Belongs in peptidase family C1A.

## Orthologs
- peptidase 1 (DERF1, K29071)

## History
- EC 3.4.22.65 created 2007

## References
- Meighan et al. Mite endopeptidase 1. In: Barrett, A.J., Rawlings, N.D. and Woessner, J.F. (Eds.), Handbook of Proteolytic Enzymes, 2nd ed., Elsevier, London, 2004, p. 1187-1189.
- Kalsheker NA et al. The house dust mite allergen Der p1 catalytically inactivates alpha 1-antitrypsin by specific reactive centre loop cleavage: a mechanism that promotes airway inflammation and asthma. Biochem Biophys Res Commun 221:59-61 (1996) PMID:8660343
- Harris J et al. Activity profile of dust mite allergen extract using substrate libraries and functional proteomic microarrays. Chem Biol 11:1361-72 (2004) PMID:15489163
- Schulz O et al. Proteolytic cleavage of CD25, the alpha subunit of the human T cell interleukin 2 receptor, by Der p 1, a major mite allergen with cysteine protease activity. J Exp Med 187:271-5 (1998) PMID:9432986
- Schulz O et al. A sensitive fluorescent assay for measuring the cysteine protease activity of Der p 1, a major allergen from the dust mite Dermatophagoides pteronyssinus. Mol Pathol 51:222-4 (1998) PMID:9893750
- Takai T et al. Recombinant Der p 1 and Der f 1 exhibit cysteine protease activity but no serine protease activity. Biochem Biophys Res Commun 328:944-52 (2005) PMID:15707969
